# TNF-alpha/NF-kappa B signaling complex (CHUK, KPNA3, NFKB2, NFKBIB, REL, IKBKG,  NFKB1, NFKBIE, RELB,  NFKBIA, RELA, TNIP2)

Organism: Homo sapiens

## Subunits
Inhibitor of nuclear factor kappa-B kinase subunit alpha (CHUK, UniProt O15111), EC 2.7.11.10. Acts as part of the IKK complex in the conventional pathway of NF-kappa-B activation and phosphorylates inhibitors of NF-kappa-B thus leading to the dissociation of the inhibitor/NF- kappa-B complex and ultimately the degradation of the inhibitor. As part of the non-canonical pathway of NF-kappa-B activation, the MAP3K14-activated CHUK/IKKA homodimer phosphorylates NFKB2/p100 associated with RelB, inducing its proteolytic processing to NFKB2/p52 and the formation of NF-kappa-B RelB-p52 complexes. Also phosphorylates NCOA3. Phosphorylates 'Ser-10' of histone H3 at NF- kappa-B-regulated promoters during inflammatory responses triggered by cytokines
NF-kappa-B essential modulator (IKBKG, UniProt Q9Y6K9). Regulatory subunit of the IKK core complex which phosphorylates inhibitors of NF-kappa-B thus leading to the dissociation of the inhibitor/NF-kappa-B complex and ultimately the degradation of the inhibitor. Its binding to scaffolding polyubiquitin seems to play a role in IKK activation by multiple signaling receptor pathways. However, the specific type of polyubiquitin recognized upon cell stimulation (either 'Lys-63'-linked or linear polyubiquitin) and its functional importance is reported conflictingly. Also considered to be a mediator for TAX activation of NF-kappa-B. Could be implicated in NF-kappa-B-mediated protection from cytokine toxicity. Essential for viral activation of IRF3. Involved in TLR3- and IFIH1-mediated antiviral innate response; this function requires 'Lys-27'-linked polyubiquitination.
Importin subunit alpha-3 (KPNA3, UniProt O00505). Functions in nuclear protein import as an adapter protein for nuclear receptor KPNB1. Binds specifically and directly to substrates containing either a simple or bipartite NLS motif. Docking of the importin/substrate complex to the nuclear pore complex (NPC) is mediated by KPNB1 through binding to nucleoporin FxFG repeats and the complex is subsequently translocated through the pore by an energy requiring, Ran- dependent mechanism. At the nucleoplasmic side of the NPC, Ran binds to importin-beta and the three components separate and importin-alpha and -beta are re-exported from the nucleus to the cytoplasm where GTP hydrolysis releases Ran from importin. The directionality of nuclear import is thought to be conferred by an asymmetric distribution of the GTP- and GDP-bound forms of Ran between the cytoplasm and nucleus. In vitro, mediates the nuclear import of human cytomegalovirus UL84 by recognizing a non- classical NLS. Recognizes NLSs of influenza A virus nucleoprotein probably through ARM repeats 7-9
Nuclear factor NF-kappa-B p105 subunit (NFKB1, UniProt P19838). NF-kappa-B is a pleiotropic transcription factor present in almost all cell types and is the endpoint of a series of signal transduction events that are initiated by a vast array of stimuli related to many biological processes such as inflammation, immunity, differentiation, cell growth, tumorigenesis and apoptosis. NF-kappa-B is a homo- or heterodimeric complex formed by the Rel-like domain-containing proteins RELA/p65, RELB, NFKB1/p105, NFKB1/p50, REL and NFKB2/p52 and the heterodimeric p65-p50 complex appears to be most abundant one. The dimers bind at kappa-B sites in the DNA of their target genes and the individual dimers have distinct preferences for different kappa-B sites that they can bind with distinguishable affinity and specificity. Different dimer combinations act as transcriptional activators or repressors, respectively. NF-kappa-B is controlled by various mechanisms of post-translational modification and subcellular compartmentalization as well as by interactions with other cofactors or corepressors. NF-kappa-B complexes are held in the cytoplasm in an inactive state complexed with members of the NF-kappa-B inhibitor (I-kappa-B) family. In a conventional activation pathway, I-kappa-B is phosphorylated by I-kappa-B kinases (IKKs) in response to different activators, subsequently degraded thus liberating the active NF-kappa-B complex which translocates to the nucleus. NF-kappa-B heterodimeric p65-p50 and RelB-p50 complexes are transcriptional activators. The NF-kappa-B p50-p50 homodimer is a transcriptional repressor, but can act as a transcriptional activator when associated with BCL3. NFKB1 appears to have dual functions such as cytoplasmic retention of attached NF-kappa-B proteins by p105 and generation of p50 by a cotranslational processing. The proteasome-mediated process ensures the production of both p50 and p105 and preserves their independent function, although processing of NFKB1/p105 also appears to occur post-translationally. p50 binds to the kappa-B consensus sequence 5'-GGRNNYYCC-3', located in the enhancer region of genes involved in immune response and acute phase reactions. In a complex with MAP3K8, NFKB1/p105 represses MAP3K8-induced MAPK signaling; active MAP3K8 is released by proteasome-dependent degradation of NFKB1/p105.
Nuclear factor NF-kappa-B p100 subunit (NFKB2, UniProt Q00653)
NF-kappa-B inhibitor alpha (NFKBIA, UniProt P25963)
NF-kappa-B inhibitor beta (NFKBIB, UniProt Q15653). Inhibits NF-kappa-B by complexing with and trapping it in the cytoplasm. However, the unphosphorylated form resynthesized after cell stimulation is able to bind NF-kappa-B allowing its transport to the nucleus and protecting it to further NFKBIA-dependent inactivation. Association with inhibitor kappa B-interacting NKIRAS1 and NKIRAS2 prevent its phosphorylation rendering it more resistant to degradation, explaining its slower degradation.
NF-kappa-B inhibitor epsilon (NFKBIE, UniProt O00221). Inhibits NF-kappa-B by complexing with and trapping it in the cytoplasm. Inhibits DNA-binding of NF-kappa-B p50-p65 and p50-c-Rel complexes.
Proto-oncogene c-Rel (REL, UniProt Q04864). Proto-oncogene that may play a role in differentiation and lymphopoiesis. NF-kappa-B is a pleiotropic transcription factor which is present in almost all cell types and is involved in many biological processed such as inflammation, immunity, differentiation, cell growth, tumorigenesis and apoptosis. NF-kappa-B is a homo- or heterodimeric complex formed by the Rel-like domain-containing proteins RELA/p65, RELB, NFKB1/p105, NFKB1/p50, REL and NFKB2/p52. The dimers bind at kappa-B sites in the DNA of their target genes and the individual dimers have distinct preferences for different kappa-B sites that they can bind with distinguishable affinity and specificity. Different dimer combinations act as transcriptional activators or repressors, respectively. NF-kappa-B is controlled by various mechanisms of post-translational modification and subcellular compartmentalization as well as by interactions with other cofactors or corepressors. NF-kappa-B complexes are held in the cytoplasm in an inactive state complexed with members of the NF-kappa-B inhibitor (I-kappa-B) family. In a conventional activation pathway, I-kappa-B is phosphorylated by I-kappa-B kinases (IKKs) in response to different activators, subsequently degraded thus liberating the active NF-kappa-B complex which translocates to the nucleus. The NF-kappa-B heterodimer RELA/p65-c-Rel is a transcriptional activator.
Transcription factor p65 (RELA, UniProt Q04206). NF-kappa-B is a pleiotropic transcription factor present in almost all cell types and is the endpoint of a series of signal transduction events that are initiated by a vast array of stimuli related to many biological processes such as inflammation, immunity, differentiation, cell growth, tumorigenesis and apoptosis. NF-kappa-B is a homo- or heterodimeric complex formed by the Rel-like domain-containing proteins RELA/p65, RELB, NFKB1/p105, NFKB1/p50, REL and NFKB2/p52 and the heterodimeric p65-p50 complex appears to be most abundant one. The dimers bind at kappa-B sites in the DNA of their target genes and the individual dimers have distinct preferences for different kappa-B sites that they can bind with distinguishable affinity and specificity. Different dimer combinations act as transcriptional activators or repressors, respectively. NF-kappa-B is controlled by various mechanisms of post-translational modification and subcellular compartmentalization as well as by interactions with other cofactors or corepressors. NF-kappa-B complexes are held in the cytoplasm in an inactive state complexed with members of the NF-kappa-B inhibitor (I-kappa-B) family. In a conventional activation pathway, I-kappa-B is phosphorylated by I-kappa-B kinases (IKKs) in response to different activators, subsequently degraded thus liberating the active NF-kappa-B complex which translocates to the nucleus. NF-kappa-B heterodimeric p65-p50 and p65-c-Rel complexes are transcriptional activators. The NF-kappa-B p65-p65 complex appears to be involved in invasin-mediated activation of IL-8 expression. The inhibitory effect of I-kappa-B upon NF-kappa-B the cytoplasm is exerted primarily through the interaction with p65. p65 shows a weak DNA-binding site which could contribute directly to DNA binding in the NF-kappa-B complex. Associates with chromatin at the NF-kappa-B promoter region via association with DDX1. Essential for cytokine gene expression in T-cells (PubMed:15790681).
Transcription factor RelB (RELB, UniProt Q01201). NF-kappa-B is a pleiotropic transcription factor which is present in almost all cell types and is involved in many biological processed such as inflammation, immunity, differentiation, cell growth, tumorigenesis and apoptosis. NF-kappa-B is a homo- or heterodimeric complex formed by the Rel-like domain-containing proteins RELA/p65, RELB, NFKB1/p105, NFKB1/p50, REL and NFKB2/p52. The dimers bind at kappa-B sites in the DNA of their target genes and the individual dimers have distinct preferences for different kappa-B sites that they can bind with distinguishable affinity and specificity. Different dimer combinations act as transcriptional activators or repressors, respectively. NF-kappa-B is controlled by various mechanisms of post-translational modification and subcellular compartmentalization as well as by interactions with other cofactors or corepressors. NF-kappa-B complexes are held in the cytoplasm in an inactive state complexed with members of the NF-kappa-B inhibitor (I-kappa-B) family. In a conventional activation pathway, I-kappa-B is phosphorylated by I-kappa-B kinases (IKKs) in response to different activators, subsequently degraded thus liberating the active NF-kappa-B complex which translocates to the nucleus. NF-kappa-B heterodimeric RelB-p50 and RelB-p52 complexes are transcriptional activators. RELB neither associates with DNA nor with RELA/p65 or REL. Stimulates promoter activity in the presence of NFKB2/p49. As a member of the NUPR1/RELB/IER3 survival pathway, may provide pancreatic ductal adenocarcinoma with remarkable resistance to cell stress, such as starvation or gemcitabine treatment. Regulates the circadian clock by repressing the transcriptional activator activity of the CLOCK-ARNTL/BMAL1 heterodimer in a CRY1/CRY2 independent manner. Increased repression of the heterodimer is seen in the presence of NFKB2/p52.
TNFAIP3-interacting protein 2 (TNIP2, UniProt Q8NFZ5). Inhibits NF-kappa-B activation by blocking the interaction of RIPK1 with its downstream effector NEMO/IKBKG. Forms a ternary complex with NFKB1 and MAP3K8 but appears to function upstream of MAP3K8 in the TLR4 signaling pathway that regulates MAP3K8 activation. Involved in activation of the MEK/ERK signaling pathway during innate immune response; this function seems to be stimulus- and cell type specific. Required for stability of MAP3K8. Involved in regulation of apoptosis in endothelial cells; promotes TEK agonist-stimulated endothelial survival. May act as transcriptional coactivator when translocated to the nucleus. Enhances CHUK-mediated NF-kappa-B activation involving NF-kappa-B p50-p65 and p50-c-Rel complexes.